Reactions and enzymes of one metabolic pathway
- threonine ammonia-lyase (EC 4.3.1.19) [Homo sapiens SDS, SDSL; Mus musculus Sds, Sdsl; Saccharomyces cerevisiae S288C CHA1, ILV1; Escherichia coli K-12 ilvA, tdcB; Arabidopsis thaliana OMR1; Bacillus subtilis subsp. subtilis str. 168 ilvA]; no enzyme assigned: L-threonine = 2-aminobut-2-enoate + H2O
   note: natural substrates
   ids: MetaCyc RXN-15122; BRENDA BR50836
- branched-chain-amino-acid transaminase (EC 2.6.1.42) [Homo sapiens BCAT1, BCAT2; Mus musculus Bcat1, Bcat2; Saccharomyces cerevisiae S288C BAT1, BAT2; Escherichia coli K-12 ilvE; Arabidopsis thaliana BCAT1, BCAT2, BCAT3, BCAT5, BCAT6; Bacillus subtilis subsp. subtilis str. 168 ilvE, ilvK]; 2-aminohexanoate transaminase (EC 2.6.1.67); (R)-amine:2-oxo acid transaminase (EC 2.6.1.B21): L-isoleucine + 2-oxoglutarate = 3-methyl-2-oxopentanoate + L-glutamate
   note: Also acts on L-leucine and L-valine.; natural substrates
   ids: KEGG R02199; MetaCyc BRANCHED-CHAINAMINOTRANSFERILEU-RXN; SABIO-RK 2171,9086; BRENDA BS356522,BS452227
- acetolactate synthase (EC 2.2.1.6) [Saccharomyces cerevisiae S288C ILV2; Escherichia coli K-12 ilvB, ilvG, ilvH, ilvI, ilvM, ilvN; Arabidopsis thaliana ALS; Bacillus subtilis subsp. subtilis str. 168 ilvB, ilvH, alsS]: pyruvate + 2-oxobutyrate = (S)-acetohydroxybutyrate + CO2
   note: TPP-dependent enzymatic reaction (R00014+R04673); natural substrates
   ids: KEGG R08648; MetaCyc ACETOOHBUTSYN-RXN; SABIO-RK 6688; BRENDA BS386670
- dihydroxy-acid dehydratase (EC 4.2.1.9) [Saccharomyces cerevisiae S288C ILV3; Escherichia coli K-12 ilvD; Arabidopsis thaliana DHAD; Bacillus subtilis subsp. subtilis str. 168 ilvD]: (2R,3R)-2,3-dihydroxy-3-methylpentanoate = 3-methyl-2-oxopentanoate + H2O
   note: natural substrates
   ids: KEGG R05070; MetaCyc DIHYDROXYMETVALDEHYDRAT-RXN; BRENDA BS453486
- ketol-acid reductoisomerase [NAD(P)+] (EC 1.1.1.383); ketol-acid reductoisomerase (NADP+) (EC 1.1.1.86) [Saccharomyces cerevisiae S288C ILV5; Escherichia coli K-12 ilvC; Arabidopsis thaliana At3g58610; Bacillus subtilis subsp. subtilis str. 168 ilvC]: (R)-2,3-dihydroxy-3-methylpentanoate + NADP+ = H+ + (S)-2-aceto-2-hydroxybutanoate + NADPH
   note: natural substrates
   ids: MetaCyc ACETOOHBUTREDUCTOISOM-RXN,RXN-16062; BRENDA BS460291
-  (EC SPONTANEOUS); 1-aminocyclopropane-1-carboxylate deaminase (EC 3.5.99.7) [Arabidopsis thaliana DCD]; threonine ammonia-lyase (EC 4.3.1.19) [Homo sapiens SDS, SDSL; Mus musculus Sds, Sdsl; Saccharomyces cerevisiae S288C CHA1, ILV1; Escherichia coli K-12 ilvA, tdcB; Arabidopsis thaliana OMR1; Bacillus subtilis subsp. subtilis str. 168 ilvA]; cystathionine gamma-lyase (EC 4.4.1.1) [Homo sapiens CTH; Mus musculus Cth; Saccharomyces cerevisiae S288C CYS3; Arabidopsis thaliana DES1; Bacillus subtilis subsp. subtilis str. 168 mccB]; homocysteine desulfhydrase (EC 4.4.1.2) [Homo sapiens CTH; Mus musculus Cth; Bacillus subtilis subsp. subtilis str. 168 mccB]: 2-aminobut-2-enoate = 2-iminobutanoate
   note: natural substrates
   ids: MetaCyc RXN-15121; BRENDA BR50837
- 2-iminobutanoate/2-iminopropanoate deaminase (EC 3.5.99.10) [Homo sapiens RIDA; Mus musculus Rida; Escherichia coli K-12 ridA; Arabidopsis thaliana RIDA; Bacillus subtilis subsp. subtilis str. 168 ridA]; 1-aminocyclopropane-1-carboxylate deaminase (EC 3.5.99.7) [Arabidopsis thaliana DCD]; threonine ammonia-lyase (EC 4.3.1.19) [Homo sapiens SDS, SDSL; Mus musculus Sds, Sdsl; Saccharomyces cerevisiae S288C CHA1, ILV1; Escherichia coli K-12 ilvA, tdcB; Arabidopsis thaliana OMR1; Bacillus subtilis subsp. subtilis str. 168 ilvA]; cystathionine gamma-lyase (EC 4.4.1.1) [Homo sapiens CTH; Mus musculus Cth; Saccharomyces cerevisiae S288C CYS3; Arabidopsis thaliana DES1; Bacillus subtilis subsp. subtilis str. 168 mccB]; homocysteine desulfhydrase (EC 4.4.1.2) [Homo sapiens CTH; Mus musculus Cth; Bacillus subtilis subsp. subtilis str. 168 mccB]: 2-iminobutanoate + H2O = 2-oxobutanoate + NH3
   note: natural substrates
   ids: MetaCyc RXN-15123; BRENDA BR49538
Gene names in square brackets are Swiss-Prot proteins with that EC number.

Pathway: L-isoleucine biosynthesis I (from threonine) (MetaCyc pathway; reactions matched in BKMS-react)